Caption: Cellular consequences of aging in muscle stem cells. This schematic compares a young muscle stem cell with an aged stem cell, highlighting the intracellular hallmarks of aging. In youthful cells, mitochondria, protein folding, and autophagy pathways are intact, enabling effective energy production, repair, and proteostasis. With aging, stem cells accumulate protein aggregates, exhibit impaired autophagy, and suffer mitochondrial damage. These changes lead to oxidative stress (↑ Reactive Oxygen Species ROS), DNA damage, and reduced regenerative capacity. Dysfunctional lysosomes and endoplasmic reticulum contribute to further metabolic decline. Collectively, these disruptions impair satellite cell homeostasis, contributing to sarcopenia and diminished muscle repair
Paper: Nicotinamide and Pyridoxine in Muscle Aging: Nutritional Regulation of Redox, Inflammation, and Regeneration. Agnieszka Nowacka, et al. Antioxidants (Basel). 2025 Aug;14(8). PMC12383212, F3
Pathway figure: Cellular consequences of aging in muscle stem cells
